RPL18A: innate immunity interactions
Curated in InnateDB. Organism: Homo sapiens.

RNF2 interacts with RPL18A (physical association). anti bait coimmunoprecipitation, epithelial cell, prostate gland, PMID 24457600; affinity chromatography technology, PMID 24457600